MNXR96992: D-cysteine desulfhydrase

Reaction: hydrogen sulfide + H(+) + pyruvate + NH4(+) = D-cysteine + H2O
Mass and charge balanced.
Compounds:
- hydrogen sulfide (MNXM1366460; chebi:29919), HS, charge -1, SMILES [H][S-]
- H(+) (MNXM1; mnx:PROTON), H, charge 1, SMILES [H+]
- pyruvate (MNXM23; chebi:15361), C3H3O3, charge -1, SMILES CC(=O)C(=O)[O-]
- NH4(+) (MNXM729302; chebi:28938), H4N, charge 1, SMILES [H][N+]([H])([H])[H]
- D-cysteine (MNXM2112; chebi:35236), C3H7NO2S, charge 0, SMILES [NH3+][C@H](CS)C(=O)[O-]
- H2O (WATER; mnx:WATER), H2O, charge 0, SMILES [H]O[H]
EC numbers: 4.4.1.15 (D-cysteine desulfhydrase)

The same reaction in each source database:
- BiGG CYSDDS (D-cysteine desulfhydrase): Hydrogen sulfide + Ammonium + Pyruvate = D-Cysteine + H2O H2O
- KEGG R01874 (D-cysteine sulfide-lyase (deaminating; pyruvate-forming)): D-Cysteine + H2O <=> Hydrogen sulfide + Ammonia + Pyruvate
- MetaCyc DCYSDESULF-RXN: H2O + D-cysteine => ammonium + pyruvate + hydrogen sulfide
- Rhea 11268: D-cysteine + H2O = hydrogen sulfide + pyruvate + NH4(+) + H(+)
- ModelSEED rxn01365 (D-cysteine sulfide-lyase (deaminating; pyruvate-forming); D-Cysteine sulfide-lyase (deaminating); D-cysteine desulfhydrase; D-cysteine lyase; D-cysteine sulfide-lyase (deaminating; D-cysteine sulfide-lyase (deaminating); D-cysteine sulfide-lyase (deaminating, pyruvate-forming); R01874; pyruvate-forming)): H2O + D-Cysteine = NH3 + Pyruvate + H+ + H2S
- ModelSEED rxn29999 (D-cysteine desulfhydrase; CYSDDS; D-Cysteine sulfide-lyase (deaminating); D-cysteine lyase; D-cysteine sulfide-lyase (deaminating; D-cysteine sulfide-lyase (deaminating); D-cysteine sulfide-lyase (deaminating, pyruvate-forming); pyruvate-forming)): H2O + D-Cysteine = NH3 + Pyruvate + H+ + H2S
- ModelSEED rxn32747 (D-cysteine desulfhydrase; D-Cysteine sulfide-lyase (deaminating); D-cysteine lyase; D-cysteine sulfide-lyase (deaminating; D-cysteine sulfide-lyase (deaminating); D-cysteine sulfide-lyase (deaminating, pyruvate-forming); pyruvate-forming); rxn244_p): H2O + D-Cysteine = NH3 + Pyruvate + H+ + H2S
- ModelSEED rxn32748 (D-cysteine desulfhydrase; D-Cysteine sulfide-lyase (deaminating); D-cysteine lyase; D-cysteine sulfide-lyase (deaminating; D-cysteine sulfide-lyase (deaminating); D-cysteine sulfide-lyase (deaminating, pyruvate-forming); pyruvate-forming); rxn244_m): H2O + D-Cysteine = NH3 + Pyruvate + H+ + H2S
